MNXR205337: reaction in the MetaNetX namespace

Reaction: Estrone-2,3-quinone [side 1] = Estrone-2,3-quinone [side 2]
Mass and charge balanced. Transport between compartments.

The same reaction in each source database:
- VMH HMR_2065: estrone-2,3-quinone [cytosol] => estrone-2,3-quinone [mitochondrion]
- VMH HMR_2066: estrone-2,3-quinone [cytosol] => estrone-2,3-quinone [endoplasmic reticulum]
- VMH HMR_2067: estrone-2,3-quinone [cytosol] => estrone-2,3-quinone [peroxisome]
